Pathway: glycine biosynthesis
Organism: Koribacter versatilis (strain Ellin345)

Class: Amino-acid biosynthesis

Sub-pathway: glycine from L-serine
Step 1 of 1: Serine hydroxymethyltransferase, gene glyA (Acid345_1264), UniProt Q1IS84, EC 2.1.2.1
  (6R)-5,10-methylene-5,6,7,8-tetrahydrofolate + glycine + H2O = (6S)-5,6,7,8-tetrahydrofolate + L-serine [RHEA:15481]
  Cofactors: pyridoxal 5'-phosphate
  Location: Cytoplasm
  Evidence for the pathway: by sequence model
